Pathway figure: Proposed pathways for triacylglycerol (TAG) biosynthesis in P
Paper: Transcriptome Analysis and Identification of Lipid Genes in Physaria lindheimeri, a Genetic Resource for Hydroxy Fatty Acids in Seed Oil. Grace Q. Chen, et al. Int J Mol Sci. 2021 Jan;22(2):514. PMC7825617, F1

Caption: Proposed pathways for triacylglycerol (TAG) biosynthesis in P. lindheimeri seed. Blue arrows indicate reactions involved in Kennedy pathway. Purple arrows indicate reactions involved in acyl editing by LPCAT. Brown arrows indicate PDAT-mediated pathways. Green arrows indicate reactions involved in PC-derived DAG synthesis. Dotted lines indicate PC-derived DAG utilized by DGAT and PDAT. Enzymes catalyzing these reactions are underlined. FA numerical symbols: 18:1, oleic acid; 18:1OH, ricinoleic acid; 20:1OH, lesquerolic acid. Abbreviations: CoA, co-enzyme A; PC, phosphatidylcholine; LPCAT, lysophosphatidylcholine acyltransferase; LPC, lysophosphatidylcholine; PLA2, phospholipase A; PlFAH12, P. lindheimeri Δ12 oleic acid hydroxylase; KCS18 (or KCS3), 3-ketoacyl-CoA synthase 18; G3P, glycerol-3-phosphate; LPA, lysophosphatidic acid; PA, phosphatidic acid; DAG, diacylglycerol; GPAT, glycerol 3-phosphate acyltransferase; LPAT, lysophosphatidic acid acyltransferase; PAP, phosphatidic acid phosphatase; DGAT, diacylglycerol acyltransferase; CPT, CDP-choline:DAG cholinephosphotransferase; PDAT, phospholipid:DAG acyltransferase; PDCT, PC:DAG cholinephosphotransferase; CPT, CDP-choline:DAG cholinephosphotransferase; PLC, phospholipase C; PLD, phospholipase D; TAG, triacylglycerol.
